9 reactions in ModelSEED biochemistry, ordered through shared intermediates.

1. rxn02165 | 4-nitrophenol,NADH:oxygen oxidoreductase (2-hydroxylating) | NADH + O2 + H+ + PNP => H2O + NAD + 4-Nitrocatechol | EC 1.14.13.29
2. rxn22276 | 4-nitrocatechol monooxygenase | O2 + 4-Nitrocatechol + NADH-P-OR-NOP <=> H2O + Nitrite + Hydroxybenzoquinone + NAD-P-OR-NOP | EC 1.14.13.166
3. rxn03699 | 1,2,4-trihydroxybenzene:NAD oxidoreductase | NADH + 2 H+ + Hydroxybenzoquinone <=> NAD + Hydroxyquinol | EC 1.6.5.7
4. rxn02745 | Benzene-1,2,4-triol:oxygen 1,2-oxidoreductase (decyclizing) | O2 + Hydroxyquinol => 2 H+ + Maleylacetate | EC 1.13.11.37
5. rxn02141 | 3-oxoadipate:NAD+ oxidoreductase | NADH + H+ + Maleylacetate => NAD + 3-Oxoadipate | EC 1.3.1.32; dG'0 -15.5 +/- 0.4 kcal/mol (eQuilibrator)
6. rxn20159 | maleylacetate reductase | 3-Oxoadipate + NAD-P-OR-NOP <=> H+ + Maleylacetate + NADH-P-OR-NOP | EC 1.3.1.32
7. rxn02142 | 3-oxoadipate:NADP+ oxidoreductase | NADPH + H+ + Maleylacetate => NADP + 3-Oxoadipate | EC 1.3.1.32; dG'0 -15.5 +/- 0.4 kcal/mol (eQuilibrator)
8. rxn37098 | 4-nitrocatechol monooxygenase | NADPH + O2 + 4-Nitrocatechol => H2O + NADP + Nitrite + Hydroxybenzoquinone
9. rxn37099 | 4-nitrocatechol monooxygenase | NADH + O2 + 4-Nitrocatechol => H2O + NAD + Nitrite + Hydroxybenzoquinone

The MetaCyc pathway above is 4-nitrophenol degradation II.
Classes: 4-Nitrophenol Degradation; Nitrophenol Degradation; Phenolic Compound Degradation; Nitroaromatic Compound Degradation; Aromatic Compound Degradation; Degradation/Utilization/Assimilation